Organism: Homo sapiens (Human)

Sub-pathway: CTP from cytidine
Step 1 of 3: Uridine-cytidine kinase 1, gene UCK1, UniProt Q9HA47, EC 2.7.1.48
  uridine + ATP = UMP + ADP + H(+) [RHEA:16825] PMID:11306702
  cytidine + ATP = CMP + ADP + H(+) [RHEA:24674] PMID:11306702
  Function: Phosphorylates uridine and cytidine to uridine monophosphate and cytidine monophosphate (PubMed:11306702). Does not phosphorylate deoxyribonucleosides or purine ribonucleosides (PubMed:11306702). Can use ATP or GTP as a phosphate donor (PubMed:11306702). Can also phosphorylate cytidine and uridine nucleoside analogs such as 6-azauridine, 5-fluorouridine, 4-thiouridine, 5-bromouridine, N(4)-acetylcytidine, N(4)-benzoylcytidine, 5-fluorocytidine, 2-thiocytidine, 5-methylcytidine, and N(4)-anisoylcytidine (PubMed:11306702).
  Evidence for the pathway: experimental (PMID:11306702)
Step 1 of 3: Uridine-cytidine kinase 2, gene UCK2, UniProt Q9BZX2, EC 2.7.1.48
  uridine + ATP = UMP + ADP + H(+) [RHEA:16825] PMID:11306702, PMID:11494055, PMID:35583288
  cytidine + ATP = CMP + ADP + H(+) [RHEA:24674] PMID:11306702, PMID:11494055, PMID:35583288
  Evidence for the pathway: experimental (PMID:11306702, PMID:11494055, PMID:35583288)
Step 1 of 3: Uridine-cytidine kinase-like 1, gene UCKL1, UniProt Q9NWZ5, EC 2.7.1.48
  uridine + ATP = UMP + ADP + H(+) [RHEA:16825] PMID:35583288
  cytidine + ATP = CMP + ADP + H(+) [RHEA:24674] PMID:35583288
  Location: [Isoform 1]: Cytoplasm. Nucleus. [Isoform 3]: Cytoplasm
  Function: Phosphorylates uridine and cytidine to uridine monophosphate and cytidine monophosphate.
  Evidence for the pathway: experimental (PMID:35583288)

Pathway: CTP biosynthesis via salvage pathway (pyrimidine metabolism) in Homo sapiens (Human).
